JieZe-1 Alleviates HSV-2 Infection-Induced Genital Herpes in Balb/c Mice by Inhibiting Cell Apoptosis via Inducing Autophagy
JieZe-1 Alleviates HSV-2 Infection-Induced Genital Herpes in Balb/c Mice by Inhibiting Cell Apoptosis via Inducing Autophagy. Qingqing Shao, et al. Front Pharmacol. 2021;12:775521. PMC8595469, F9

JZ-1 alleviates HSV-2 infection-induced genital herpes in balb/c mice by inhibiting cell apoptosis via inducing autophagy. In the pathogenesis of GH, HSV-2 infection leads to massive cell apoptosis, which largely promote the progression of disease. JZ-1 administration can alleviate HSV-2 infection-induced GH in balb/c mice by inhibiting cell apoptosis via inducing autophagy, and the underlying mechanisms may be associated with the inhibition of PI3K/Akt/mTOR pathway.

Possible Homo sapiens genes, matched automatically to the figure's text: AKT1, AKT2, AKT3, PIK3CA, PIK3CB, PIK3CD, PIK3CG, PIK3R3, PIK3R4, PIK3R5, PIK3R6, PIK3R1, PIK3R2, MTOR
